EC 2.7.11.10: IkappaB kinase (BRENDA) (part 3 of 7)

Yamamoto, Y.; Gaynor, R.B. IkB kinases: key regulators of the NF-kB pathway (2004), Trends Biochem. Sci., 29, 72-79.
Organisms: Homo sapiens, Mus musculus
Protein: IkappaBalpha and IkappaBbeta [Homo sapiens, Mus musculus]
Natural substrates and products: ATP + [acetylated histone H3 protein] -> ADP + [acetylated histone H3 phosphoprotein] (IKKalpha is required for histone function regulation in the nucleus) [Mus musculus, Homo sapiens]; ATP + [IkappaB protein] -> ADP + [IkappaB phosphoprotein] [Mus musculus, Homo sapiens]; IKKalpha, not IKKbeta, is required for epidermal regeneration, IkappaB kinases are essential key regulators of the canonical and noncanonical NFkappaB pathways important for the expression of a wide variety of genes that are involved in the control of immune and inflammatory response, and in the regulation of cellular proliferation and survival, mechanism, overview [Mus musculus, Homo sapiens]
Substrates and products: ATP + [acetylated histone H3 protein] -> ADP + [acetylated histone H3 phosphoprotein] (phosphorylation at Ser10) [Mus musculus, Homo sapiens]; ATP + [IkappaBalpha protein] -> ADP + [IkappaBalpha phosphoprotein] (phosphorylation at Ser32 and Ser36) [Mus musculus, Homo sapiens]; ATP + [IkappaBbeta protein] -> ADP + [IkappaBbeta phosphoprotein] (phosphorylation at Ser19 and Ser23) [Mus musculus, Homo sapiens]
Cofactors: ATP [Mus musculus, Homo sapiens]
Activators (+): NEMO (i.e. NF-kappaB essential modifier, complexing with IkappaB kinase-gamma and ubiquitination, involving the zinc finger of NEMO and c-IAP1, are required for activation of the IkappaB kinase complex by inflammatory stimuli such as tumor necrosis factor TNFalpha) [Mus musculus, Homo sapiens]; tumor necrosis factor TNFalpha (cytokines activate the IKK complex, mechanism, overview) [Mus musculus, Homo sapiens]
Localisation: cytoplasm (predominantly) [Mus musculus, Homo sapiens]; nucleus [Mus musculus, Homo sapiens]
Source tissue: embryo [Mus musculus]; epidermis [Mus musculus]; fibroblast [Homo sapiens]; fibroblast (adult and embryonic) [Mus musculus]; HeLa cell [Homo sapiens]; MEF cell [Mus musculus]
Subunits: the IKK complex consists of 3 subunits: catalytic IKKalpha and IKKbeta, and noncatalytic NEMO/IKKgamma [Homo sapiens]; the IKK complex consists of 3 subunits: catalytic IKKalpha and IKKbeta, and noncatalytic, regulatory NEMO/IKKgamma [Mus musculus]
Names used: IKK [Mus musculus, Homo sapiens]; inhibitor of kappaB kinase [Homo sapiens]

Gloire, G.; Dejardin, E.; Piette, J. Extending the nuclear roles of IkappaB kinase subunits (2006), Biochem. Pharmacol., 72, 1081-1089.
Organisms: Mus musculus
Natural substrates and products: ATP + IkappaB protein; comment, then products: the enzyme targets the inhibitory IkappaB protein tightly bound to the transcription factor NF-kappaB for proteasomal degradation and allows the freed NF-kappaB to enter the nucleus where it can be transactivate its target gene, IKKalpha is involved in inflammation in macrophages ADP + phosphorylated IkappaB; additional information; comment, then products: mechanisms/pathways of activation and derepression of the IKK complex, regulation, detailed overview (not stated)
Substrates and products: ATP + IkappaB protein the enzyme targets the inhibitory IkappaB protein tightly bound to the transcription factor NF-kappaB for proteasomal degradation and allows the freed NF-kappaB to enter the nucleus where it can be transactivate its target gene, IKKalpha is involved in inflammation in macrophages; products: ADP + phosphorylated IkappaB; ATP + IkappaBalpha phosphorylation of IkappaBalpha at Ser32 and Ser36; products: ADP + phosphorylated IkappaBalpha; ATP + IkappaBbeta phosphorylation of IkappaBalpha at Ser19 and Ser23; products: ADP + phosphorylated IkappaBbeta; mechanisms/pathways of activation and derepression of the IKK complex, regulation, detailed overview; products: (not stated); the enzyme activity is included in a complex formed of the scaffold protein NF-kappaB essential modulator, i.e. NEMO or IKKgamma, and the Ikkalpha and IKKbeta kinases, overview; products: (not stated)
Cofactors: ATP
Metals and ions: Mg2+
Activators (+): cdc37 the chaperone protein associates with the IKK complex and is required for its TNFalpha-induced activation; HSP70 the chaperone protein associates with the IKK complex and is required for its TNFalpha-induced activation; Hsp90 the chaperone protein associates with the IKK complex and is required for its TNFalpha-induced activation; the IkappaB complex gets activated by phosphorylation, the enzyme activity is induced by proinflammatory cytokines and by oxidative and genotoxic stress, mechanisms/pathways of activation and derepression of the IKK complex, overview
Localisation: cytoplasm IKKbeta and IKKalpha are almost entirely cytoplasmic, IKK complex component scaffold protein NF-kappaB essential modulator, i.e. NEMO or IKKgamma, shuttles between the cytoplasm and the nucleus in a CRM-dependent manner; nucleus IKK complex component scaffold protein NF-kappaB essential modulator, i.e. NEMO or IKKgamma, shuttles between the cytoplasm and the nucleus in a CRM-dependent manner
Source tissue: fibroblast; liver; macrophage; MEF cell; RAW-264.7 cell macrophage cell line
Post-translational modification: phosphoprotein the IkappaB complex gets activated by phosphorylation and then autophosphorylates IkappaBalpha at Ser32 and Ser36
Variants: fibroblasts of ikkbeta-/- mice exhibit enhanced apoptosis in response to TNFalpha, NEMO/IKKgamma-deficient mice shows a phenotype with liver damage, but can be rescued by inactivation of the gene encoding the tumor necrosis factor-1, phenotypes, overview
Subunits: More the enzyme activity is included in a complex formed of the scaffold protein NF-kappaB essential modulator, i.e. NEMO or IKKgamma, and the Ikkalpha and IKKbeta kinases, overview, the complex contains a zinc finger-like domain, N- and C-terminal coiled-coil domains, two alpha-helices and a leucine zipper
Names used: IkappaB-kinase; IKK

Byun, M.S.; Choi, J.; Jue, D.M. Cysteine-179 of IkappaB kinase beta plays a critical role in enzyme activation by promoting phosphorylation of activation loop serines (2006), Exp. Mol. Med., 38, 546-552.
Organisms: Homo sapiens
Natural substrates and products: IKKbeta subunit of IKK complex is essential for the activation of NF-kappaB in response to various proinflammatory signals, Cys179 of IkappaB kinase beta plays a critical role in enzyme activation by promoting phosphorylation of activation loop serines, overview
Cofactors: ATP (binding involves activation loop Cys179)
Activators (+): IKKbeta is activated by phosphorylation at Ser171 and Ser181 of the activation loop
Inhibitors (-): antirheumatic gold compound (inhibition of IKKbeta); arsenite (inhibition of IKKbeta); cyclopentenone prostaglandins (inhibition of IKKbeta)
Post-translational modification: phosphoprotein (IKKbeta is activated by phosphorylation at Ser171 and Ser181 of the activation loop)
Variants: C179A (site-directed mutagenesis of IKKbeta at the activation loop, the mutant shows reduced activation and activity compared to the wild-type enzyme, which is not restorable by TNF stimulation, activity of the mutant is partially recovered when its phosphorylation is enforced by coexpression with mitogen-activated protein kinase kinase kinases such as NF-kappaB inducing kinase, NIK, and MAPK/extracellular signal-regulated kinase kinase kinase 1, MEKK1, or when the serine residues are replaced with phospho-mimetic glutamate, the mutant is normal in dimer formation, while its activity abnormally responds to the change in the concentration of substrate ATP, overview)
Cloning: expression of FLAG- or HA-tagged wild-type and mutant IKKbeta in HEK-293 and HeLa cells
Names used: IKK

Aleksic, T.; Baumann, B.; Wagner, M.; Adler, G.; Wirth, T.; Weber, C.K. Cellular immune reaction in the pancreas is induced by constitutively active IkappaB kinase-2 (2007), Gut, 56, 227-236.
Organisms: Mus musculus
Natural substrates and products: activated IKK2 is responsible for induction of leucocyte infiltration in pancreatic acini, the mutant ICC2CA in pancreatic acinar cells increases tissue damage of secretagogue induced experimental pancreatitits, the enzyme is involved in the proinflammatory IKK/NF-kappaB pathway, overview
Source tissue: pancreas; pancreatic acinar cell
Variants: S177E/S181E (site-directed mutagenesis, gain-of-function mutant of IKK2, IKK2-EE or IKK2CA, the mutant ICC2CA in pancreatic acinar cells increases tissue damage of secretagogue induced experimental pancreatitits, overview)
Cloning: overexpression of a gain-of-function mutant of IKK2, IKK2-EE or IKK2CA, in transgenic mice pancreas using an inducible genetic tet system, the mice additionally overexpress CMV-rtTA protein, overview
Names used: IkappaB kinase-2; IKK2

Wietek, C.; Cleaver, C.S.; Ludbrook, V.; Wilde, J.; White, J.; Bell, D.J.; Lee, M.; Dickson, M.; Ray, K.P.; ONeill, L.A. IkappaB kinase epsilon interacts with p52 and promotes transactivation via p65 (2006), J. Biol. Chem., 281, 34973-34981.
Organisms: Mus musculus
Natural substrates and products: ATP + protein p100 -> ADP + phosphorylated protein p100 (interaction with the NF-kappaB complex); ATP + protein p165 -> ADP + phosphorylated protein p165 (p65 is part of the IKKepsilon complex with p25, interaction with the NF-kappaB complex); IKKepsilon is important in the regulation of the alternative NF-kappaB activation pathway involving p52 and p65, IKKepsilon interacts with p52 and promotes transactivation via p65
Substrates and products: ATP + protein p100 -> ADP + phosphorylated protein p100 (required for the interaction with the NF-kappaB complex); ATP + protein p165 -> ADP + phosphorylated protein p165 (required for the interaction with the NF-kappaB complex); interaction analysis of IKKepsilon with NF-kappaB complex components/p25/p65 by immunoprecipitation and mass spectrometric analysis, overview
Cofactors: ATP
Metals and ions: Mg2+
Variants: K38A (inactive IKKepsilon mutant)
pH optimum: 7.5 (assay at)
Temperature optimum: 37 °C (assay at)
Cloning: expression of FLAG-tagged wild-type and mutant enzymes in HEK-293 and HeLa cells, expression of the C-terminal fragment, comprising amino acids 541-716, of IKKepsilon with NF-kappaB2/p100/p52 in yeast two-hybrid cells
Names used: IKKepsilon; non-canonical IkappaBkinase epsilon

Furuya, K.; Ozaki, T.; Hanamoto, T.; Hosoda, M.; Hayashi, S.; Barker, P.A.; Takano, K.; Matsumoto, M.; Nakagawara, A. Stabilization of p73 by nuclear IkappaB kinase-alpha mediates cisplatin-induced apoptosis (2007), J. Biol. Chem., 282, 18365-18378.
Organisms: Mus musculus
Natural substrates and products: IKKalpha enhances p73-mediated transactivation and pro-apoptotic functions in p53-deficient H1299 cells, stabilization of p73, but not of the antagonist p53, by nuclear IKKalpha mediates cisplatin-induced apoptosis, DNA damage-induced accumulation of both p53 and p73alpha is associated with the up-regulation of IKK-alpha and IKK-gamma, a functional interaction might exist between them in DNA damage-mediated apoptotic pathways
Substrates and products: IKKalpha interacts with p73
Cofactors: ATP (the binding involves Lys44)
Localisation: cytosol (IKKalpha shuttles between the nucleus and cytoplasm in a CRM1-dependent fashion); nucleus (nuclear accumulation of IKKalpha occurs in response to CDDP, IKKalpha shuttles between the nucleus and cytoplasm in a CRM1-dependent fashion)
Variants: K44A (site-directed mutagenesis, inactive ATP-binding site mutant, the kinase-deficient mutant IKK-alpha fails to stabilize p73); small interfering RNA-mediated knockdown of endogenous IKK-alpha inhibits the CDDP-mediated accumulation of p73alpha, the kinase-deficient mutant form of IKK-alpha interacts with p73alpha, but fails to stabilize it, CDDP-mediated accumulation of endogenous p73alpha is not detected in mouse embryonic fibroblasts prepared from IKK-alpha-deficient mice, and CDDP sensitivity is significantly decreased compared to wild-type MEFs, overview
pH optimum: 7 (assay at)
Temperature optimum: 30 °C (assay at)
Cloning: expression of IKKalpha in COS-7 cells, co-expression with p73alpha and His-tagged ubiquitin, analysis of ubiquitinated compounds
Names used: IkappaB kinase-alpha; IKKalpha

Peng, Z.; Peng, L.; Fan, Y.; Zandi, E.; Shertzer, H.G.; Xia, Y. A critical role for IkappaB kinase beta in metallothionein-1 expression and protection against arsenic toxicity (2007), J. Biol. Chem., 282, 21487-21496.
Organisms: Mus musculus
Natural substrates and products: IkappaB kinase beta plays a critical role in metallothionein-1 expression and protection against arsenic toxicity, two signaling pathways appear to be important for modulating arsenic toxicity. First, the IKK-NF-kappaB pathway is crucial for maintaining cellular metallothionein-1 levels to counteract reactive oxygen species accumulation, and second, when this pathway fails, excessive reactive oxygen species leads to activation of the MKK4-JNK pathway, resulting in apoptosis
Activators (+): no activation by arsenic nor H2O2
Source tissue: fibroblast (mouse embryonic fibroblasts MEF)
Variants: IKKbeta-/- 3T3 fibroblasts show decreased expression of antioxidant genes, such as metallothionein 1, Mt1, IKKbeta null cells display a marked increase in arsenic-induced reactive oxygen species accumulation, which leads to activation of the MKK4-c-Jun NH2-terminal kinase pathway, c-Jun phosphorylation, and apoptosis, overview
Cloning: adenoviral-mediated transient IKKbeta expression in enzyme-deficient cells significantly reduces apoptosis of the cells in response to arsenic
Names used: IkappaB kinase beta

Kinoshita, D.; Hirota, F.; Kaisho, T.; Kasai, M.; Izumi, K.; Bando, Y.; Mouri, Y.; Matsushima, A.; Niki, S.; Han, H.; Oshikawa, K.; Kuroda, N.; Maegawa, M.; Irahara, M.; Takeda, K.; Akira, S.; Matsumoto, M. Essential role of IkappaB kinase alpha in thymic organogenesis required for the establishment of self-tolerance (2006), J. Immunol., 176, 3995-4002.
Organisms: Mus musculus
Protein: BALB/cA Jcl-ny mice, BALB/cnu/nu mice, and NIKaly/aly mice
Natural substrates and products: IKKalpha is involved in the noncanonical NF-kappaB activation pathway, and plays an essential role in thymic organogenesis required for the establishment of self-tolerance, overview
Cofactors: ATP
Metals and ions: Mg2+
Source tissue: epithelium (thymus); thymocyte; thymus (stroma, embryonic)
Variants: generation of IKKalpha-/- mice, an autoimmune disease phenotype is induced in athymic nude mice by grafting embryonic thymus from IKKalpha-deficient mice
Names used: IKKalpha

Bibeau-Poirier, A.; Gravel, S.P.; Clement, J.F.; Rolland, S.; Rodier, G.; Coulombe, P.; Hiscott, J.; Grandvaux, N.; Meloche, S.; Servant, M.J. Involvement of the IkappaB kinase (IKK)-related kinases tank-binding kinase 1/IKKi and cullin-based ubiquitin ligases in IFN regulatory factor-3 degradation (2006), J. Immunol., 177, 5059-5067.
Organisms: Mus musculus
Natural substrates and products: IKK-related kinases tank-binding kinase 1 TBK1/IKKi and cullin-based ubiquitin ligases are involved in IFN regulatory factor-3, IRF-3, phosphorylation, activation, and degradation, IRF-3 activation is induced by viral infection, e.g. by HCMV, molecular mechanisms, detailed overview
Source tissue: fibroblast (mouse embryonic fibrblasts MEF)
Variants: transfection of siRNA duplexes directed against IKKi and TBK1 downregulates the expression levels of both kinase isoforms by about 70%
Names used: IKK

Ha, U.; Lim, J.H.; Jono, H.; Koga, T.; Srivastava, A.; Malley, R.; Pages, G.; Pouyssegur, J.; Li, J.D. A novel role for IkappaB kinase (IKK) alpha and IKKbeta in ERK-dependent up-regulation of MUC5AC mucin transcription by Streptococcus pneumoniae (2007), J. Immunol., 178, 1736-1747.
Organisms: Homo sapiens, Mus musculus, Mus musculus BALB/c
Protein: Balb/c mice [Mus musculus, Mus musculus BALB/c]
Natural substrates and products: IKKalpha and IKKbeta are distinctly involved in ERK1-dependent, but IkappaBalpha-P65- and p100-p52-independent, upregulation of MUC5AC mucin transcription in case of infection by Streptococcus pneumoniae, MUC5AC mucin induction also requires pneumolysin and TLR4-dependent MyD88-IRAK1-TRAF6 signaling, molecular mechanism, overview [Mus musculus, Homo sapiens, Mus musculus BALB/c]
Cofactors: ATP [Mus musculus, Homo sapiens]
Source tissue: epithelial cell [Homo sapiens]; lung (respiratory tract mucosa) [Mus musculus, Homo sapiens]
Names used: IKKalpha [Mus musculus, Homo sapiens]; IKKbeta [Mus musculus, Homo sapiens]

Ahn, K.S.; Sethi, G.; Aggarwal, B.B. Simvastatin potentiates TNF-alpha-induced apoptosis through the down-regulation of NF-kappaB-dependent antiapoptotic gene products: role of IkappaBalpha kinase and TGF-beta-activated kinase-1 (2007), J. Immunol., 178, 2507-2516.
Organisms: Homo sapiens
Natural substrates and products: ATP + IkappaBalpha -> ADP + phosphorylated IkappaBalpha
Substrates and products: ATP + IkappaBalpha -> ADP + phosphorylated IkappaBalpha (recombinant GST-fusion substrate)
Cofactors: ATP
Metals and ions: Mg2+
Activators (+): TNFalpha induces activation of IkappaB kinase, which is inhibited by simvastatin
Inhibitors (-): simvastatin inhibits the TNFalpha-induced activation of IkappaB kinase and activation of NF-kappaB in vitro and in vivo, simvastatin highly affects the whole NF-kappaB-dependent pathway of signaling, overview
Source tissue: KBM-5 cell
pH optimum: 7.4 (assay at)
Temperature optimum: 30 °C (assay at)
Names used: IkappaBalpha kinase; IKKalpha; IKKbeta

Hansberger, M.W.; Campbell, J.A.; Danthi, P.; Arrate, P.; Pennington, K.N.; Marcu, K.B.; Ballard, D.W.; Dermody, T.S. IkappaB kinase subunits alpha and gamma are required for activation of NF-kappaB and induction of apoptosis by mammalian reovirus (2007), J. Virol., 81, 1360-1371.
Organisms: Homo sapiens
Natural substrates and products: IKK is responsible for activation of NF-kappaB by initiating the degradation of the NF-kappaB inhibitor IkappaB, subunits IKKalpha and IKKgamma/NEMO, not IKKbeta, are required for reovirus-induced NF-kappaB activation and apoptosis, overview
Cofactors: ATP
Metals and ions: Mg2+; Mn2+
Localisation: cytoplasm
Source tissue: HeLa cell
Variants: IKK subunit-specific small interfering RNAs and cells deficient in individual IKK subunits show that IKKalpha subunit, not IKKbeta, is required for reovirus-induced NF-kappaB activation and apoptosis, overview, NF-kappaB activation and apoptosis are delayed in cells deficient in the IKK complex components IKKgamma/NEMO, overview
Subunits: oligomer (the IKK complex is built by subunits IKKalpha, IKKbeta, and IKKgamma/NEMO)
pH optimum: 7.4 (assay at)
Temperature optimum: 30 °C (assay at)
Names used: IKK

Wegener, E.; Oeckinghaus, A.; Papadopoulou, N.; Lavitas, L.; Schmidt-Supprian, M.; Ferch, U.; Mak, T.W.; Ruland, J.; Heissmeyer, V.; Krappmann, D. Essential role for IkappaB kinase beta in remodeling Carma1-Bcl10-Malt1 complexes upon T cell activation (2006), Mol. Cell, 23, 13-23.
Organisms: Homo sapiens, Mus musculus
Natural substrates and products: ATP + Bcl -> ADP + phosphorylated Bcl (phosphorylation at the C-terminus of Bcl by IKKbeta disrupts Bcl10/Malt1 association and Bcl10-mediated signaling) [Mus musculus, Homo sapiens]; IkappaB kinase beta plays an essential role in remodeling Carma1-Bcl10-Malt1 complexes upon T cell activation, T cell receptor signaling to IkappaB kinase/NF-kappaB is controlled by PKCtheta-dependent activation of the Carma1, Bcl10, and Malt1 CBM complex, IKKbeta triggers the CBM complex formation and phosphorylation of Bcl by PMA/ionomycin or CD3/CD28, regulation, overview [Mus musculus, Homo sapiens]
Substrates and products: ATP + Bcl -> ADP + phosphorylated Bcl (phosphorylation at the C-terminus of Bcl by IKKbeta, inactive with a C-terminal 93 amino acid-deletion mutant of Bcl) [Mus musculus, Homo sapiens]
Cofactors: ATP [Mus musculus, Homo sapiens]
Metals and ions: Mg2+ [Mus musculus, Homo sapiens]
Source tissue: JURKAT cell [Homo sapiens]; lymphocyte (primary) [Homo sapiens]; peripheral blood mononuclear cell [Mus musculus]
Variants: IKK knockout mice show downregulation of the CBM complex components Carma1 and Malt1, and impaired degradation of IkappaBalpha, overview [Mus musculus]

Edwards, M.R.; Hewson, C.A.; Laza-Stanca, V.; Lau, H.T.; Mukaida, N.; Hershenson, M.B.; Johnston, S.L. Protein kinase R, IkappaB kinase-beta and NF-kappaB are required for human rhinovirus induced pro-inflammatory cytokine production in bronchial epithelial cells (2007), Mol. Immunol., 44, 1587-1597.
Organisms: Homo sapiens
Natural substrates and products: IKK-beta inhibition in vivo leads to reduction of rhinovirus-induced expression of CXCL8, CCL5, and IL-6, the enzyme is important in regulation of the NF-kappaB signaling pathway, overview
Inhibitors (-): AS602868 (inhibitor of IKK-beta)
Source tissue: BEAS-2B cell (bronchial epithelial cell line); bronchus; epithelial cell
Names used: IkappaB kinase-beta; IKK-beta

Hoshino, K.; Sugiyama, T.; Matsumoto, M.; Tanaka, T.; Saito, M.; Hemmi, H.; Ohara, O.; Akira, S.; Kaisho, T. IkappaB kinase-alpha is critical for interferon-alpha production induced by Toll-like receptors 7 and 9 (2006), Nature, 440, 949-953.
Organisms: Mus musculus
Natural substrates and products: IkappaB kinase-alpha is critical for interferon-alpha production induced by Toll-like receptors 7 and 9, but IKK-a is dispensable for a cytoplasmic RNA helicase RIG-I-dependent cytosolic pathway-induced production of IFN-alpha in MEF cells, overview
Source tissue: dendritic cell (partly derived from bone marrow); fibroblast (mouse embryonic fibroblasts, MEF)
Variants: TLR7/9-induced IFN-alpha production is severely impaired in constructed IKK-alpha-deficient plasmacytoid dendritic cells, whereas inflammatory cytokine induction is decreased but still occurrs, kinase-deficient IKK-alpha inhibits the ability of MyD88 to activate the Ifna promoter in synergy with IRF-7, expression of kinase-deficient IKK-alpha does not affect IRF-7-mediated promoter activation, but inhibits the enhancing effects ofMyD88
Application: molecular biology (IKK-alpha is a potential target for manipulating TLR-induced IFN-alpha production)
Names used: IkappaB kinase-alpha; IKK-alpha; Ikka

Lubin, F.D.; Sweatt, J.D. The IkappaB kinase regulates chromatin structure during reconsolidation of conditioned fear memories (2007), Neuron, 55, 942-957.
Organisms: Rattus norvegicus
Natural substrates and products: the IkappaB kinase regulates chromatin structure during reconsolidation of conditioned fear memories, IKKalpha is involved in the regulation of histone H3 phosphorylation and acetylation at specific gene promoters in hippocampus in the NF-kappaB pathway, inhibition of IKKalpha regulation results in impairments in fear memory reconsolidation, mechanism, overview
Inhibitors (-): DDTC
Source tissue: brain; hippocampus; neuron
Names used: IKKalpha

Cummins, E.P.; Berra, E.; Comerford, K.M.; Ginouves, A.; Fitzgerald, K.T.; Seeballuck, F.; Godson, C.; Nielsen, J.E.; Moynagh, P.; Pouyssegur, J.; Taylor, C.T. Prolyl hydroxylase-1 negatively regulates IkappaB kinase-beta, giving insight into hypoxia-induced NFkappaB activity (2006), Proc. Natl. Acad. Sci. USA, 103, 18154-18159.
Organisms: Homo sapiens
Natural substrates and products: ATP + IkappaBalpha -> ADP + phosphorylated IkappaBalpha (a step in NF-kappaB activation, the IKK complex, composed of IKKalpha, IKKbeta, and NEMO/IKKgamma, is the convergence point for many diverse NFkappaB-activating stimuli including TNFalpha, LPS, and IL-1, overview, IKKbeta is the primary positive regulator of NFkappaB activity in inflammatory processes, is the molecular link between inflammation and cancer); hypoxia alters the cellular pool of IKKalpha and IKKbeta, and activates NFkappaB through a pathway involving activation of IkappaB kinase-beta, IKKbeta, leading to phosphorylation-dependent degradation of IkappaBalpha and liberation of NFkappaB, overview, hypoxia-induced activation of the NFkappaB pathway is independent of HIF-1alpha, prolyl hydroxylase-1 negatively regulates IKKbeta
Substrates and products: ATP + IkappaBalpha -> ADP + phosphorylated IkappaBalpha
Cofactors: ATP
Activators (+): hypoxia activates NFkappaB through a pathway involving activation of IkappaB kinase-beta, IKKbeta
Inhibitors (-): prolyl hydroxylase-1 negatively regulates IKKbeta, hydroxylation represses IKKbeta activity by altering protein expression or by preventing its activation through phosphorylation on S177/S181
Localisation: cytosol
Post-translational modification: within its activation loop, IKKbeta contains an evolutionarily conserved LxxLAP consensus motif for hydroxylation by prolyl hydroxylases
Variants: P191A (inactive IKKbeta mutant)
Subunits: within its activation loop, IKKbeta and IKKalpha contain an evolutionarily conserved LxxLAP consensus motif for hydroxylation by prolyl hydroxylases, while p65, p50, IkappaBalpha, and NEMO/IKKgamma are without this sequence
Cloning: transient expression of wild-type and mutant IKKbeta in HeLa cells
Names used: IkappaB kinase-beta; IKKbeta

Cao, Y.; Luo, J.L.; Karin, M. IkappaB kinase alpha kinase activity is required for self-renewal of ErbB2/Her2-transformed mammary tumor-initiating cells (2007), Proc. Natl. Acad. Sci. USA, 104, 15852-15857.
Organisms: Mus musculus
Natural substrates and products: IKKalpha is not only a regulator of mammary epithelial proliferation, but is also an important contributor to ErbB2-induced oncogenesis, providing signals that maintain mammary tumor-initiating cells, IKKalpha activity is required for cyclin D1 induction and proliferation of lobuloalveolar epithelial cells, and is required for self-renewal of ErbB2/Her2-transformed mammary tumor-initiating cells, overview
Source tissue: breast; breast cancer cell; epithelium; mammary gland (lobuloalveolar epithelial cell)
Variants: IkkalphaAA/AA 'knockin' mice, in which activation of IKKalpha is prevented by replacement of activation loop serines with alanines, exhibit delayed mammary gland growth during pregnancy, because IKKalpha activity is required for cyclin D1 induction and proliferation of lobuloalveolar epithelial cells, overview, retarded tumor development in response to either 7,12-dimethylbenzaanthracene or the ErbB2/Her2 transgene but had no effect on MMTV-v-Haras-induced cancer, overview
Application: medicine (IKKlapha may represent a specific target for treatment of ErbB2-positive breast cancer)
Names used: IKKalpha

Lobry, C.; Lopez, T.; Israel, A.; Weil, R. Negative feedback loop in T cell activation through IkappaB kinase-induced phosphorylation and degradation of Bcl10 (2007), Proc. Natl. Acad. Sci. USA, 104, 908-913.
Organisms: Homo sapiens
Natural substrates and products: ATP + Bcl10 -> ADP + phosphorylated Bcl10 (negative regulatory activity of the IKK complex in Bcl10 degradation, which is part of the regulatory mechanisms that precisely control the response to antigens, overview); ATP + IkappaBalpha -> ADP + phosphorylated IkappaBalpha (degradation of IkappaBalpha)
Substrates and products: ATP + Bcl -> ADP + phosphorylated Bcl10 (Bcl10 is phosphorylated by the NEMO/IKK complex, recombinant substrate GST-Bcl10 expressed in HEK-293T cells, degradation of Bcl); no activity with Rip2
Cofactors: ATP
Metals and ions: Mg2+
Activators (+): Bcl10 degradation depends on NEMO and CARMA1
Source tissue: HEK-293T cell
Names used: IkappaB kinase; IKKbeta

Tenoever, B.R.; Ng, S.L.; Chua, M.A.; McWhirter, S.M.; Garcia-Sastre, A.; Maniatis, T. Multiple functions of the IKK-related kinase IKKepsilon in interferon-mediated antiviral immunity (2007), Science, 315, 1274-1278.
Organisms: Mus musculus
Protein: gene Ikbke
Natural substrates and products: IKKepsilon, i.e. IKKi, is implicated in virus induction of interferon-beta, IFNbeta, and development of immunity, IKKepsilon functions in a redundant role to its ubiquitous counterpart, TBK1, in the activation of IRF3 and IRF7 ex vivo, IKKe determines ISGF3 binding specificity, regulaiton, overview
Activators (+): virus-inducible expression of IKKepsilon, IKKepsilon is activated by IFNbeta
Source tissue: fibroblast (mouse embryonic fibroblasts, MEF)
Variants: disruption of Ikbke-/-, the gene encoding IKKepsilon, results in a complete loss of the kinase in both mice and embryonic fibroblasts, generation of mice lacking IKKepsilon, the mice produce normal amounts of IFNbeta, but are hypersusceptible to viral infection because of a defect in the IFN signaling pathway, phenotype, overview
Cloning: IKKepsilon expression analysis
Names used: IKK-related kinase; IKKepsilon; IKKi; inhibitor of nuclear factor kB kinase-related kinase; TANK-binding kinase 1; TBK1

Olivotto, E.; Borzi, R.M.; Vitellozzi, R.; Pagani, S.; Facchini, A.; Battistelli, M.; Penzo, M.; Li, X.; Flamigni, F.; Li, J.; Falcieri, E.; Facchini, A.; Marcu, K.B. Differential requirements for IKKalpha and IKKbeta in the differentiation of primary human osteoarthritic chondrocytes (2008), Arthritis Rheum., 58, 227-239.
Organisms: Homo sapiens
Protein: IKBKB (O14920), CHUK (O15111)
Source tissue: chondrocyte
Variants: expression of IKKalpha or IKKbeta is ablated in primary human chondrocytes by retrotransduction of specific short-hairpin RNAs. Micromass cultures designed to reproduce chondrogenesis with progression to the terminal hypertrophic stage are established, and anabolism and remodeling of the extracellular matrix (ECM) are investigated in the micromasses. Ablation of IKKalpha dramatically enhance type II collagen deposition independent of SOX9 protein levels but in association with suppressed levels of runt-related transcription factor 2. IKKalpha-deficient cells retain the phenotype of cells in a pre-hypertrophic-like state, as evidenced by the smaller size and faster proliferation of these cells prior to micromass seeding, along with the enhanced viability of their differentiated micromasses; expression of IKKalpha or IKKbeta is ablated in primary human chondrocytes by retrotransduction of specific short-hairpin RNAs. Silencing of IKKbeta markedly enhances accumulation of glycosaminoglycan in conjunction with increased SOX9 expression
Application: molecular biology (IKKalpha and IKKbeta exert differential roles in ECM remodeling and endochondral ossification, which are events characteristic of hypertrophic chondrocytes and also complicating factors often found in osteoarthritic chondrocytes)
Names used: IKKalpha; IKKbeta

Shaul, J.D.; Farina, A.; Huxford, T. The human IKKbeta subunit kinase domain displays CK2-like phosphorylation specificity (2008), Biochem. Biophys. Res. Commun., 374, 592-597.
Organisms: Homo sapiens
Protein: IKBKB (O14920)
Substrates and products: ATP + IkappaBalpha -> ADP + phosphorylated IkappaBalpha (phosphorylation at Ser-32 and Ser-36)
Variants: DELTA395-756 (mutant lacking the leucine zipper domain, the helix-loop-helix domain, the serine rich and the NEMO-binding motif are capable to catalyze phosphotransfer to the substrate protein IkappaBalpha, but they do so at positions outside Ser-32 and Ser-36 while leaving these two critical amino acids unmodified. Removal of the leucine zipper and helix-loop-helix regions converts IKKbeta to monomer); DELTA395-756D145N (mutant lacking the leucine zipper domain, the helix-loop-helix domain, the serine rich and the NEMO-binding motif and containing a Asp145Asn mutation does not display any kinase activity); DELTA665-756 (mutant lacking the serine rich and the NEMO-binding motif retains the ability to phosphorylate its substrate IkappaBalpha exclusively at serine positions 32 and 36)
Subunits: dimer (gel filtration)
pH optimum: 8 (assay at)
Temperature optimum: assay caried out at room temperature
Cloning: expressed in baculovirus-infected sf9 insect cells
Names used: IKKbeta

Lo, Y.C.; Maddineni, U.; Chung, J.Y.; Rich, R.L.; Myszka, D.G.; Wu, H. High-affinity interaction between IKKbeta and NEMO (2008), Biochemistry, 47, 3109-3116.
Organisms: Homo sapiens
Protein: IKBKB (O14920)
Variants: DELTA1-640 (deletion mutant containing residues 640-756, which contains the entire C-terminal region after the HLH domain, interacts well with NEMO); DELTA1-680 (deletion mutant wich stably interacts with NEMO); DELTA1-705 (deletion mutant comprising just the predicted alpha-helical and coiled-coil region and the NEMO binding domain (NPD) residues 734-745 is sufficient for a stable interaction with NEMO); DELTA1-734 (deletion mutant containing only the 11-residues of the NEMO-binding region (NBD) is not sufficient for interaction with NEMO)
Cloning: expressed in Escherichia coli as a His-tagged fusion protein
Purification: using Ni-NTA-chromatography
Names used: IKKbeta